Glycerophospholipid metabolism in Beijerinckia indica subsp. indica (strain ATCC 9039 / DSM 1715 / NCIMB 8712)

Class: Membrane lipid metabolism

Member: Glycerol-3-phosphate dehydrogenase [NAD(P)+], gene gpsA (Bind_3219), UniProt B2ID14, EC 1.1.1.94
  dihydroxyacetone phosphate + NADH + H(+) => sn-glycerol 3-phosphate + NAD(+) [RHEA:11092]
  dihydroxyacetone phosphate + NADPH + H(+) => sn-glycerol 3-phosphate + NADP(+) [RHEA:11096]
  Location: Cytoplasm
  Function: Catalyzes the reduction of the glycolytic intermediate dihydroxyacetone phosphate (DHAP) to sn-glycerol 3-phosphate (G3P), the key precursor for phospholipid synthesis.
  Evidence for the pathway: by sequence model
